MNXR197334: 4 oxalmesaconate isomerase

Reaction: 4-oxalomesaconate (keto form) (MNXM114348) = 4-Carboxy-2-hydroxyhexa-2,4-dienedioate (MNXM1365053)
Not balanced or not checked.
Compounds:
- 4-oxalomesaconate (keto form) (MNXM114348; biggM:omaketo)
- 4-Carboxy-2-hydroxyhexa-2,4-dienedioate (MNXM1365053; biggM:omaenol)
EC numbers: 5.3.3.10 (5-carboxymethyl-2-hydroxymuconate Delta-isomerase)

The same reaction in each source database:
- BiGG OMAIS (4 oxalmesaconate isomerase): 4-Carboxy-2-hydroxyhexa-2,4-dienedioate = 4-oxalomesaconate (keto form)
